A biosynthetic gene cluster
Organism: Staphylococcus aureus subsp. aureus NCTC 8325 (NCBI taxon 93061)
Biosynthetic class: other
Locus: LS483365.1, positions 75998-90444. Evidence linking the locus to the compound: In vitro expression; Enzymatic assays
Annotation: completeness unknown, quality questionable.

Genes, in cluster order
sirC_1 (NCTC8325_00062, SQF72442.1; 332 aa, - strand): siderophore transport system permease. predicted role: transport
sirB (NCTC8325_00063, SQF72443.1; 331 aa, - strand): Siderophore staphylobactin ABC transporter, permease protein SirB. predicted role: transport
sirA (NCTC8325_00064, SQF72444.1; 330 aa, - strand): Siderophore staphylobactin ABC transporter, substrate-binding protein SirA. predicted role: transport
sbnA (NCTC8325_00065, SQF72445.1; 326 aa, + strand): Siderophore staphylobactin biosynthesis protein SbnA. predicted role: biosynthetic, additional; domains PALP; EC 2.5.1.47
sbnB (NCTC8325_00066, SQF72446.1; 336 aa, + strand): Ornithine cyclodeaminase / Siderophore staphylobactin biosynthesis protein SbnB. predicted role: biosynthetic, additional; EC 4.3.1.12
sbnC (NCTC8325_00067, SQF72447.1; 584 aa, + strand): Siderophore staphylobactin biosynthesis protein SbnC. predicted role: biosynthetic; domains IucA_IucC; EC 6.3.2.-
sbnD (NCTC8325_00068, SQF72448.1; 390 aa, + strand): Siderophore staphylobactin biosynthesis protein SbnD. predicted role: transport
sbnE (NCTC8325_00069, SQF72449.1; 578 aa, + strand): Siderophore staphylobactin biosynthesis protein SbnE. predicted role: biosynthetic; domains IucA_IucC; EC 6.3.2.-
iucC_1 (NCTC8325_00070, SQF72450.1; 592 aa, + strand): Siderophore synthase. predicted role: biosynthetic; domains IucA_IucC; EC 6.-.-.-, 6.3.2.-
sbnG (NCTC8325_00071, SQF72451.1; 259 aa, + strand): Siderophore staphylobactin biosynthesis protein SbnG. EC 4.1.2.20
sbnH (NCTC8325_00072, SQF72452.1; 400 aa, + strand): Siderophore staphylobactin biosynthesis protein SbnH. predicted role: biosynthetic, additional; domains Orn_Arg_deC_N, Orn_DAP_Arg_deC; EC 4.1.1.20
sbnI (NCTC8325_00073, SQF72453.1; 254 aa, + strand): Siderophore staphylobactin biosynthesis protein SbnI

References: PMID 14688077, PMID 19775248, doi:10.1111/j.1365-2958.2009.06880.x

This cluster makes staphyloferrin B (MIBiG BGC0000943).

Compounds
staphyloferrin B: SMILES C(CC(=O)NCCNC(=O)C[C@](CC(=O)NC[C@@H](C(=O)O)N)(C(=O)O)O)C(=O)C(=O)O; bioactivity: siderophore; database ids npatlas:NPA012996